Caption: Schematic illustration of the promiscuous, non-linear interactions of families of homologous BMP ligands with different Type I and Type II receptor subtypes in a single cell. Subtypes of BMP ligands (represented by different shapes) are categorized into the same “equivalence group” (represented by red, green, and blue colors) if the pairwise ligand-receptor interactions activate redundant cellular responses (Klumpe et al., 2022). Type I and Type II receptors are represented by lighter and darker shades of the same color. Equivalence groups may bind preferentially to one BMP receptor subtype and activate a strong cellular response, but ligands may also bind promiscuously to other receptor subtypes in a cross-wired manner, initiating a different cellular response. The cellular response to promiscuous ligand-receptor binding is illustrated by different shades of ovals, representing differential activation of transcription factors as a result of specific ligand-receptor interactions. These promiscuous interactions result in different “addressing” of cells based on unique receptor expression profiles (Su et al., 2022). Strong and weak ligand-receptor interactions are represented by solid and dashed arrows, respectively. The combinatorial ligand-receptor interactions result in activation of different transcription factors, symbolized by the different shades of each color of oval. The diverse cellular responses that arise from the promiscuous, cross-wired interactions of BMP ligands and receptors give rise to an array of developmental processes
Paper: Engineering Development: From the Repressilator and Toggle Switch to Synthetic Developmental Biology. Margaret S. Saha, et al. Dev Biol. 2025 Oct;526(NA). PMC12357324, F3
Pathway figure: Cross-wired signaling architecture in the BMP signaling pathway (Adapted from Figure 1A of Komorowski et al., 2022)
